RNA-3-Uridine-23-Cyclophosphate (cpd36265) in ModelSEED biochemistry

formula C9H9N2O11P2R, charge -2; SMILES *OP(=O)([O-])OC[C@H]1O[C@@H](n2ccc(=O)[nH]c2=O)[C@@H]2OP(=O)([O-])O[C@@H]21

Synonyms: an [RNA]-3'-uridine-2',3'-cyclophosphate

MetaCyc RNA-3-Uridine-23-Cyclophosphate

Formed in:
- RNA-Containing-Uridine <=> 5Prime-OH-Terminated-RNAs + RNA-3-Uridine-23-Cyclophosphate (rxn44282)
Consumed in:
- H2O + RNA-3-Uridine-23-Cyclophosphate <=> H+ + RNA-3prime-Uridine-3prime-P (rxn46593)